Reaction: a plasmenylethanolamine + H2O = lysophosphatidylethanolamine P-20:0 + a fatty acid
Not balanced or not checked.
Compounds:
- a plasmenylethanolamine (MNXM728259; metacycM:Alkyl-enyl-acyl-gly-P-EtOH-amines), C8H14NO7P*2, charge 0, SMILES [*]/C=C/OC[C@H](COP(=O)([O-])OCC[NH3+])OC([*])=O
- H2O (WATER; mnx:WATER), H2O, charge 0, SMILES [H]O[H]
- lysophosphatidylethanolamine P-20:0 (MNXM730296; chebi:138551), C7H15NO6P*, charge 0, SMILES [*]/C=C/OC[C@@H](O)COP(=O)(O)OCCN
- a fatty acid (MNXM739618; metacycM:Fatty-Acids), CO2*, charge -1, SMILES [*]C(=O)[O-]

The same reaction in each source database:
- MetaCyc: a plasmenylethanolamine + H2O => a fatty acid + a 1-O-(alk-1-enyl)-sn-glycero-3-phosphoethanolamine + H+

Names: phospholipase A2
EC numbers: 3.1.1.4 (phospholipase A2)
Source identifiers: MetaCyc RXN-17735
MetaNetX MNXR121127
